Reaction: nitrite + Cytochromes-C-Reduced = nitric oxide + Cytochromes-C + H2O
Not balanced or not checked.
Compounds:
- nitrite (MNXM107; chebi:16301), NO2, charge -1, SMILES O=N[O-]
- Cytochromes-C-Reduced (MNXM537; seedM:cpd26785), C34H32FeN4O4S2*2, charge -2, SMILES [*]SC(C)C1=C(C)C2=CC3=C(C(C)S[*])C(C)=C4C=C5C(C)=C(CCC(=O)[O-])C6=[N+]5[Fe-2]5(N2C1=CC1=C(C)C(CCC(=O)[O-])=C([CH+]6)N15)N43
- nitric oxide (MNXM1107902; chebi:16480), NO, charge 0, SMILES [N]=O
- Cytochromes-C (MNXM731583; seedM:cpd29192)
- H2O (WATER; mnx:WATER), H2O, charge 0, SMILES [H]O[H]

The same reaction in each source database:
- ModelSEED: H2O + NO + Cytochromes-C = 2 H+ + Nitrite + Cytochromes-C-Reduced

Names: Cytochrome CD; NITRITE-REDUCTASE-(CYTOCHROME)-RXN.c; Nitrite reductase; Nitrite reductase (cytochrome); Pseudomonas cytochrome oxidase; nitrite reductase (NO-forming)
EC numbers: 1.7.2.1 (nitrite reductase (NO-forming))
Source identifiers: ModelSEED rxn28032
MetaNetX MNXR178176
